# Monocyte precursor
Organism: Homo sapiens
Source: CellTypist, cell type

Members (7):
1. CD207, FCN1, LYZ, RETN, S100A9, SCART1, VCAN